Maltohexaose (Homo sapiens): relations recorded in Recon X
These relations were computed from reaction records, so a cited paper may support only one of the underlying steps.

Maltohexaose is produced from D-fructose [PMID 385176, 890964, 8528071]; D-glucopyranose [PMID 385176, 890964, 8528071]; maltoheptaose [PMID 385176, 890964, 8528071]; maltopentaose [PMID 385176, 890964, 8528071].
Maltohexaose is used to produce D-fructose [PMID 385176, 890964, 8528071]; D-glucopyranose [PMID 385176, 890964, 8528071]; maltoheptaose [PMID 385176, 890964, 8528071]; maltopentaose [PMID 385176, 890964, 8528071].
Maltohexaose reacts with D-fructose [PMID 385176, 890964, 8528071]; D-glucopyranose [PMID 385176, 890964, 8528071].